TMPRSS2
Type: protein
Organism: Homo sapiens
Identifier: O15393
Protein name: Transmembrane protease serine 2

Curated causal relations that act on it:
- AR (Androgen receptor) increases the expression of TMPRSS2 by transcriptional regulation.
  Evidence (PMID 21761340; Homo sapiens): The prostate-specific TMPRSS2 gene, while upregulated by AR activity in luminal cells, is also transcribed in basal populations, confirming that AR acts as an expression modulator.
  Evidence (PMID 24505269; Homo sapiens): Recurrent gene fusion between the androgen-regulated gene TMPRSS2 and members of the ETS transcription factor family, most commonly ERG, are present in about 50% of prostate cancer cases. Presence of this fusion gene is a critical event in the development of prostate cancer. the more aggressive phenotype that arises with the presence of TMPRSS2-ERG at least in part is caused by changes in the tumor stroma.
  Evidence (PMID 20308527; Homo sapiens): We demonstrate that CHD8 directly associates with AR and that CHD8 and AR simultaneously localize to the TMPRSS2 enhancer after androgen treatment. In the LNCaP cell line, reduction of CHD8 levels by small interfering RNA treatment severely diminishes androgen-dependent activation of the TMPRSS2 gene. We demonstrate that the recruitment of AR to the TMPRSS2 promoter in response to androgen treatment requires CHD8
- Camostat (chemical) down-regulates the activity of TMPRSS2 by chemical inhibition.
  Evidence (PMID 32142651; Homo sapiens, CACO-2 cell): Indeed, the clinically proven serine protease inhibitor camostat mesylate, which is active against TMPRSS2 (Kawase et al., 2012), partially blocked SARS-2-S-driven entry into Caco-2 (Figure S3 B) and Vero-TMPRSS2 cells (Figure 4 A). Full inhibition was attained when camostat mesylate and E-64d, an inhibitor of CatB/L, were added (Figure 4A; Figure S3B), indicating that SARS-2-S can use both CatB/L as well as TMPRSS2 for priming in these cell lines.
- Camostat mesylate (chemical) down-regulates the activity of TMPRSS2 by chemical inhibition.
  Evidence (PMID 32142651; Homo sapiens): Ndeed, the clinically proven serine protease inhibitor camostat mesylate, which is active against TMPRSS2 (Kawase et al., 2012), partially blocked SARS-2-S-driven entry into Caco-2 (Figure S3 B) and Vero-TMPRSS2 cells, efficiently blocked 2019-nCoV-S-driven entry into Caco-2 (TMPRSS2+) but not 293T (TMPRSS2- 110 ) cells while the CatB/L inhibitor E64d had the opposite effect
- nafamostat (chemical) down-regulates the activity of TMPRSS2 by chemical inhibition.
  Evidence (PMID 27550352; Homo sapiens, Calu-3 cell): Nafamostat also blocked MERS-CoV infection in vitro. This inhibition was most likely a result of inhibition of TMPRSS2 on the plasma membrane. Because MERS-CoV may infect cells via a TMPRSS2-independent endocytotic pathway, we evaluated the effects of nafamostat on MERS-CoV infection using an in vitro virus infection assay